References for The NanoArchetectonic-Electron Shuttle (NA-ES) Family (TC 2.B.137)

Wang, T., J. Fei, Z. Dong, F. Yu, and J. Li. (2024). Nanoarchitectonics with a Membrane-Embedded Electron Shuttle Mimics the Bioenergy Anabolism of Mitochondria. Angew Chem Int Ed Engl 63: e202319116.